Relations of Homo sapiens APCDD1L-DT in Comparative Toxicogenomics Database, through Pathway Commons

APCDD1L-DT is affected by 2,2',5,5'-tetrachlorobiphenyl [PMID 36804509]; Lactic Acid [PMID 30851411]; O-methyleugenol [PMID 32234424]; aflatoxin B1 [PMID 30157460, 32234424]; benzo[a]pyrene [PMID 32234424]; gold molecular entity [PMID 34973136]; methylisothiazolinone [PMID 31629900]; sodium arsenite [PMID 29301061]; triclosan [PMID 30510588].